A drug group

The drug group described above: Ethaverine
KEGG drug group DG01238

Members:
* D07926  Ethaverine (INN)
* D07927  Ethaverine hydrochloride
